Minding the Calcium Store: Ryanodine Receptor Activation as a Convergent Mechanism of PCB Toxicity
Minding the Calcium Store: Ryanodine Receptor Activation as a Convergent Mechanism of PCB Toxicity. Isaac N. Pessah, et al. Pharmacol Ther. ;125(2):260-285. PMC2823855, F16

Specific noncoplanar PCBs may directly activate the ryanodine receptor (RyR) causing release of Ca2+ from endoplasmic reticular (ER) stores. Increased cytoplasmic Ca2+ activates caspases resulting in apoptosis. Increased cytoplasmic Ca2+ may also cause increased mitochondrial Ca2+ influx, which increases generation of reactive oxygen species (ROS) thereby promoting caspase-dependent apoptosis. Alternatively, or in addition, PCBs may generate ROS directly, which then increase cytoplasmic levels of Ca2+ via activation of RyRs. Blocking the L-type voltage-sensitive Ca2+ channel with verapamil or the NMDA receptor with APV does not have any effect on PCB-induced DNA fragmentation, suggesting that, in this model system, extracellular calcium is not involved in the apoptotic signaling pathway.

Possible Homo sapiens genes, matched automatically to the figure's text: CASP8, CASP9, CASP7, CASP10, RYR1, CASP1, CASP4, CASP3, CASP2, CASP6, CASP5, CASP12, CASP14
